Reaction: a tetrahydrofolate (MNXM13027) + NAD(P) (MNXM137) + a 5-methyluracil54 in tRNA (MNXM728423) = a uracil54 in tRNA (MNXM148023) + NAD(P)H (MNXM162231) + a 5,10-methylenetetrahydrofolate (MNXM162297)
Not balanced or not checked.
Compounds:
- a tetrahydrofolate (MNXM13027; metacycM:THF-GLU-N), C19H21N7O5*, charge -1, SMILES [*]C(=O)CC[C@H](NC(=O)C1=CC=C(NC[C@H]2CNC3=C(N2)C(=O)NC(N)=N3)C=C1)C(=O)[O-]
- NAD(P) (MNXM137; metacycM:NAD-P-OR-NOP), C21H25N7O14P2*, charge -1, SMILES [*]O[C@@H]1[C@H](O)[C@@H](COP(=O)([O-])OP(=O)([O-])OC[C@H]2O[C@@H]([N+]3=CC=CC(C(N)=O)=C3)[C@H](O)[C@@H]2O)O[C@H]1N1C=NC2=C(N)N=CN=C21
- a 5-methyluracil54 in tRNA (MNXM728423; metacycM:tRNA-containing-5Me-uridine54), C10H12N2O12P2*2, charge -2, SMILES [*]OP(=O)([O-])OC[C@H]1O[C@@H](N2C=C(C)C(=O)NC2=O)[C@H](O)[C@@H]1OP(=O)([O-])O[*]
- a uracil54 in tRNA (MNXM148023; metacycM:Uracil-54-in-tRNA), C9H10N2O12P2*2, charge -2, SMILES [*]OP(=O)([O-])OC[C@H]1O[C@@H](N2C=CC(=O)NC2=O)[C@H](O)[C@@H]1OP(=O)([O-])O[*]
- NAD(P)H (MNXM162231; metacycM:NADH-P-OR-NOP), C21H26N7O14P2*, charge -2, SMILES [*]O[C@@H]1[C@H](O)[C@@H](COP(=O)([O-])OP(=O)([O-])OC[C@H]2O[C@@H](N3C=CCC(C(N)=O)=C3)[C@H](O)[C@@H]2O)O[C@H]1N1C=NC2=C1N=CN=C2N
- a 5,10-methylenetetrahydrofolate (MNXM162297; metacycM:METHYLENE-THF-GLU-N), C20H21N7O5*, charge -1, SMILES [*]C(=O)CC[C@H](NC(=O)C1=CC=C(N2C[C@H]3CNC4=C(C(=O)NC(N)=N4)N3C2)C=C1)C(=O)[O-]

The same reaction in each source database:
- MetaCyc: a 5,10-methylenetetrahydrofolate + a uracil54 in tRNA + NAD(P)H + H+ => a tetrahydrofolate + a 5-methyluracil54 in tRNA + NAD(P)+

Names: methylenetetrahydrofolate--tRNA-(uracil(54)-C(5))-methyltransferase [NAD(P)H-oxidizing]
EC numbers: 2.1.1.74 (methylenetetrahydrofolate--tRNA-(uracil(54)-C(5))-methyltransferase [NAD(P)H-oxidizing])
Source identifiers: MetaCyc 2.1.1.74-RXN
MetaNetX MNXR115049
